A compound

## Properties
  Formula: C20H13N3O8
  Exact mass: 423.0703
  Mol weight: 423.33

## Reactions
  5,12-Dihydroxanthommatin + NAD+ <=> this compound + NADH + H+ (R03787, EC 1.3.1.41)

Name of this compound: Xanthommatin
KEGG compound C01969

## Cross-references
  CAS: 521-58-4
  PubChem: 5070
  ChEBI: 16550
  NIKKAJI: J11.359J
